yaequinolone A2 (cpd46722) in ModelSEED biochemistry

formula C16H15NO4, charge 0, mass 285.299; SMILES COc1ccc([C@@]2(O)c3ccccc3NC(=O)[C@@H]2O)cc1; InChIKey VJLVPUFVTPJHDI-GOEBONIOSA-N

Synonyms: (3R,4R)-3,4-dihydroxy-4-(4-methoxyphenyl)-1,3-dihydroquinolin-2-one

MetaCyc CPD-25949

Formed in:
- 2 NADPH + O2 + 3 H+ + 4'-methoxyviridicatin => H2O + 2 NADP + yaequinolone A2 (rxn59102)
Consumed in:
- S-Adenosyl-L-methionine + yaequinolone A2 <=> S-Adenosyl-homocysteine + H+ + quinolinone A (rxn57335)